# 19-Hydroxycucurbitadienol + [Reduced NADPH---hemoprotein reductase] + Oxygen <=> 19,25-Dihydroxycucurbitadienol + [Oxidized NADPH---hemoprotein reductase] + H2O
KEGG reaction R12834

## Equation
19-Hydroxycucurbitadienol + [Reduced NADPH---hemoprotein reductase] + Oxygen <=> 19,25-Dihydroxycucurbitadienol + [Oxidized NADPH---hemoprotein reductase] + H2O

## Compounds
H2O (C00001, H2O)
Oxygen (C00007, O2)
[Reduced NADPH---hemoprotein reductase] (C03024)
[Oxidized NADPH---hemoprotein reductase] (C03161)
19-Hydroxycucurbitadienol (C22433, C30H50O2)
19,25-Dihydroxycucurbitadienol (C22434, C30H50O3)

## Substrate-product pairs
19-Hydroxycucurbitadienol / 19,25-Dihydroxycucurbitadienol (RC03561)

## Pathways
Biosynthesis of various alkaloids (map00996)
Biosynthesis of secondary metabolites (map01110)

## Enzymes
(EC 1.14.14.-)

## Orthologs
19-hydroxycucurbitadienol 25-hydroxylase (CYP81Q58, K25487)

## Comment
C25-hydroxylase
